Polypropylenes (part 1 of 2)
Danio rerio, Comparative Toxicogenomics Database, MeSH D011126

Interactions in context:
- [Cadmium co-treated with [Polypropylenes results in increased abundance of Microplastics]] results in increased expression of GPX1A mRNA (PMID 39288879)
- [Polypropylenes results in increased abundance of Microplastics] which results in increased expression of GPX1A mRNA (PMID 39288879)
- [Cadmium co-treated with [Polypropylenes results in increased abundance of Microplastics]] results in increased expression of IL1B mRNA (PMID 39288879)
- [Cadmium co-treated with [Polypropylenes results in increased abundance of Microplastics]] results in increased expression of IL1B protein (PMID 39288879)
- [Polypropylenes results in increased abundance of Microplastics] which results in increased expression of IL1B mRNA (PMID 39288879)
- [Cadmium co-treated with [Polypropylenes results in increased abundance of Microplastics]] results in increased expression of TNFA protein (PMID 39288879)
- [Polypropylenes results in increased abundance of Microplastics] which results in increased expression of TNFA protein (PMID 39288879)

Effects on cell and tissue processes:
- [Polypropylenes results in increased abundance of Microplastics] which affects cadmium ion homeostasis, in Intestines (PMID 39288879)
- [[Polypropylenes results in increased abundance of Microplastics] which affects cadmium ion homeostasis] which results in increased abundance of Cadmium, in Intestines (PMID 39288879)
- [Cadmium co-treated with [Polypropylenes results in increased abundance of Microplastics]] results in increased lipid oxidation, in Intestines (PMID 39288879)
- [[Cadmium co-treated with [Polypropylenes results in increased abundance of Microplastics]] results in increased lipid oxidation] which results in increased abundance of Malondialdehyde, in Intestines (PMID 39288879)
- [Cadmium co-treated with [Polypropylenes results in increased abundance of Microplastics]] affects metabolic process, in Intestines (PMID 39288879)
- [[Cadmium co-treated with [Polypropylenes results in increased abundance of Microplastics]] affects metabolic process] which results in decreased abundance of 11,12-epoxy-5,8,14-eicosatrienoic acid, in Intestines (PMID 39288879)
- [[Cadmium co-treated with [Polypropylenes results in increased abundance of Microplastics]] affects metabolic process] which results in decreased abundance of 13-hydroxyoctadecatrienic acid, in Intestines (PMID 39288879)
- [[Cadmium co-treated with [Polypropylenes results in increased abundance of Microplastics]] affects metabolic process] which results in decreased abundance of 1-methylguanosine, in Intestines (PMID 39288879)
- [[Cadmium co-treated with [Polypropylenes results in increased abundance of Microplastics]] affects metabolic process] which results in decreased abundance of 2-Aminoadipic Acid, in Intestines (PMID 39288879)
- [[Cadmium co-treated with [Polypropylenes results in increased abundance of Microplastics]] affects metabolic process] which results in decreased abundance of 2'-deoxyadenosine, in Intestines (PMID 39288879)
- [[Cadmium co-treated with [Polypropylenes results in increased abundance of Microplastics]] affects metabolic process] which results in decreased abundance of 7-ketolithocholic acid, in Intestines (PMID 39288879)
- [[Cadmium co-treated with [Polypropylenes results in increased abundance of Microplastics]] affects metabolic process] which results in decreased abundance of Acetylcarnitine, in Intestines (PMID 39288879)
- [[Cadmium co-treated with [Polypropylenes results in increased abundance of Microplastics]] affects metabolic process] which results in decreased abundance of acetyl tert-butyl dimethylindan, in Intestines (PMID 39288879)
- [[Cadmium co-treated with [Polypropylenes results in increased abundance of Microplastics]] affects metabolic process] which results in decreased abundance of Chenodeoxycholic Acid, in Intestines (PMID 39288879)
- [[Cadmium co-treated with [Polypropylenes results in increased abundance of Microplastics]] affects metabolic process] which results in decreased abundance of Cholecalciferol, in Intestines (PMID 39288879)
- [[Cadmium co-treated with [Polypropylenes results in increased abundance of Microplastics]] affects metabolic process] which results in decreased abundance of Cholic Acid, in Intestines (PMID 39288879)
- [[Cadmium co-treated with [Polypropylenes results in increased abundance of Microplastics]] affects metabolic process] which results in decreased abundance of Citrulline, in Intestines (PMID 39288879)
- [[Cadmium co-treated with [Polypropylenes results in increased abundance of Microplastics]] affects metabolic process] which results in decreased abundance of Deoxycholic Acid, in Intestines (PMID 39288879)
- [[Cadmium co-treated with [Polypropylenes results in increased abundance of Microplastics]] affects metabolic process] which results in decreased abundance of D-ribono-1,4-lactone, in Intestines (PMID 39288879)
- [[Cadmium co-treated with [Polypropylenes results in increased abundance of Microplastics]] affects metabolic process] which results in decreased abundance of Enrofloxacin, in Intestines (PMID 39288879)
- [[Cadmium co-treated with [Polypropylenes results in increased abundance of Microplastics]] affects metabolic process] which results in decreased abundance of gamma-Aminobutyric Acid, in Intestines (PMID 39288879)
- [[Cadmium co-treated with [Polypropylenes results in increased abundance of Microplastics]] affects metabolic process] which results in decreased abundance of gluconic acid, in Intestines (PMID 39288879)
- [[Cadmium co-treated with [Polypropylenes results in increased abundance of Microplastics]] affects metabolic process] which results in decreased abundance of glutamyl-glutamic acid, in Intestines (PMID 39288879)
- [[Cadmium co-treated with [Polypropylenes results in increased abundance of Microplastics]] affects metabolic process] which results in decreased abundance of hexanoylcarnitine, in Intestines (PMID 39288879)
- [[Cadmium co-treated with [Polypropylenes results in increased abundance of Microplastics]] affects metabolic process] which results in decreased abundance of indol-3-yl pyruvic acid, in Intestines (PMID 39288879)
- [[Cadmium co-treated with [Polypropylenes results in increased abundance of Microplastics]] affects metabolic process] which results in decreased abundance of indole-3-lactic acid, in Intestines (PMID 39288879)
- [[Cadmium co-treated with [Polypropylenes results in increased abundance of Microplastics]] affects metabolic process] which results in decreased abundance of Lysine, in Intestines (PMID 39288879)
- [[Cadmium co-treated with [Polypropylenes results in increased abundance of Microplastics]] affects metabolic process] which results in decreased abundance of malic acid, in Intestines (PMID 39288879)
- [[Cadmium co-treated with [Polypropylenes results in increased abundance of Microplastics]] affects metabolic process] which results in decreased abundance of N-acetylhistidine, in Intestines (PMID 39288879)
- [[Cadmium co-treated with [Polypropylenes results in increased abundance of Microplastics]] affects metabolic process] which results in decreased abundance of N-acetylmethionine, in Intestines (PMID 39288879)
- [[Cadmium co-treated with [Polypropylenes results in increased abundance of Microplastics]] affects metabolic process] which results in decreased abundance of N-acetylphenylalanine, in Intestines (PMID 39288879)
- [[Cadmium co-treated with [Polypropylenes results in increased abundance of Microplastics]] affects metabolic process] which results in decreased abundance of Niacin, in Intestines (PMID 39288879)
- [[Cadmium co-treated with [Polypropylenes results in increased abundance of Microplastics]] affects metabolic process] which results in decreased abundance of N-lactoyl-phenylalanine, in Intestines (PMID 39288879)
- [[Cadmium co-treated with [Polypropylenes results in increased abundance of Microplastics]] affects metabolic process] which results in decreased abundance of octopine, in Intestines (PMID 39288879)
- [[Cadmium co-treated with [Polypropylenes results in increased abundance of Microplastics]] affects metabolic process] which results in decreased abundance of Ornithine, in Intestines (PMID 39288879)
- [[Cadmium co-treated with [Polypropylenes results in increased abundance of Microplastics]] affects metabolic process] which results in decreased abundance of Prostaglandin D2, in Intestines (PMID 39288879)
- [[Cadmium co-treated with [Polypropylenes results in increased abundance of Microplastics]] affects metabolic process] which results in decreased abundance of Pyridoxamine, in Intestines (PMID 39288879)
- [[Cadmium co-treated with [Polypropylenes results in increased abundance of Microplastics]] affects metabolic process] which results in decreased abundance of S-Adenosylmethionine, in Intestines (PMID 39288879)
- [[Cadmium co-treated with [Polypropylenes results in increased abundance of Microplastics]] affects metabolic process] which results in decreased abundance of Sodium Cholate, in Intestines (PMID 39288879)
- [[Cadmium co-treated with [Polypropylenes results in increased abundance of Microplastics]] affects metabolic process] which results in decreased abundance of Taurochenodeoxycholic Acid, in Intestines (PMID 39288879)
- [[Cadmium co-treated with [Polypropylenes results in increased abundance of Microplastics]] affects metabolic process] which results in decreased abundance of Taurocholic Acid, in Intestines (PMID 39288879)
- [[Cadmium co-treated with [Polypropylenes results in increased abundance of Microplastics]] affects metabolic process] which results in decreased abundance of Taurodeoxycholic Acid, in Intestines (PMID 39288879)
- [[Cadmium co-treated with [Polypropylenes results in increased abundance of Microplastics]] affects metabolic process] which results in decreased abundance of Tryptophan, in Intestines (PMID 39288879)
- [[Cadmium co-treated with [Polypropylenes results in increased abundance of Microplastics]] affects metabolic process] which results in decreased abundance of ursodoxicoltaurine, in Intestines (PMID 39288879)
- [[Cadmium co-treated with [Polypropylenes results in increased abundance of Microplastics]] affects metabolic process] which results in decreased abundance of veratraldehyde, in Intestines (PMID 39288879)
- [[Cadmium co-treated with [Polypropylenes results in increased abundance of Microplastics]] affects metabolic process] which results in increased abundance of 1,14-tetradecanedioic acid, in Intestines (PMID 39288879)
- [[Cadmium co-treated with [Polypropylenes results in increased abundance of Microplastics]] affects metabolic process] which results in increased abundance of 12-hydroxydodecanoic acid, in Intestines (PMID 39288879)
- [[Cadmium co-treated with [Polypropylenes results in increased abundance of Microplastics]] affects metabolic process] which results in increased abundance of 1a,1b-dihomoprostaglandin F2, in Intestines (PMID 39288879)
- [[Cadmium co-treated with [Polypropylenes results in increased abundance of Microplastics]] affects metabolic process] which results in increased abundance of 4-ketoproline, in Intestines (PMID 39288879)
- [[Cadmium co-treated with [Polypropylenes results in increased abundance of Microplastics]] affects metabolic process] which results in increased abundance of 6-pentylpyrone, in Intestines (PMID 39288879)
- [[Cadmium co-treated with [Polypropylenes results in increased abundance of Microplastics]] affects metabolic process] which results in increased abundance of 9-deoxy-delta-9-prostaglandin D2, in Intestines (PMID 39288879)
- [[Cadmium co-treated with [Polypropylenes results in increased abundance of Microplastics]] affects metabolic process] which results in increased abundance of 9-hydroperoxy-11,12-octadecadienoic acid, in Intestines (PMID 39288879)
- [[Cadmium co-treated with [Polypropylenes results in increased abundance of Microplastics]] affects metabolic process] which results in increased abundance of alpha-glycerophosphoric acid, in Intestines (PMID 39288879)
- [[Cadmium co-treated with [Polypropylenes results in increased abundance of Microplastics]] affects metabolic process] which results in increased abundance of andrographolide, in Intestines (PMID 39288879)
- [[Cadmium co-treated with [Polypropylenes results in increased abundance of Microplastics]] affects metabolic process] which results in increased abundance of benzylideneacetone, in Intestines (PMID 39288879)
- [[Cadmium co-treated with [Polypropylenes results in increased abundance of Microplastics]] affects metabolic process] which results in increased abundance of cinnamaldehyde, in Intestines (PMID 39288879)
- [[Cadmium co-treated with [Polypropylenes results in increased abundance of Microplastics]] affects metabolic process] which results in increased abundance of citraconic acid, in Intestines (PMID 39288879)
- [[Cadmium co-treated with [Polypropylenes results in increased abundance of Microplastics]] affects metabolic process] which results in increased abundance of cuminaldehyde, in Intestines (PMID 39288879)
- [[Cadmium co-treated with [Polypropylenes results in increased abundance of Microplastics]] affects metabolic process] which results in increased abundance of Epitestosterone, in Intestines (PMID 39288879)
- [[Cadmium co-treated with [Polypropylenes results in increased abundance of Microplastics]] affects metabolic process] which results in increased abundance of ergocryptine, in Intestines (PMID 39288879)
- [[Cadmium co-treated with [Polypropylenes results in increased abundance of Microplastics]] affects metabolic process] which results in increased abundance of ethylmalonic acid, in Intestines (PMID 39288879)
- [[Cadmium co-treated with [Polypropylenes results in increased abundance of Microplastics]] affects metabolic process] which results in increased abundance of gingerol, in Intestines (PMID 39288879)
- [[Cadmium co-treated with [Polypropylenes results in increased abundance of Microplastics]] affects metabolic process] which results in increased abundance of Guanine, in Intestines (PMID 39288879)
- [[Cadmium co-treated with [Polypropylenes results in increased abundance of Microplastics]] affects metabolic process] which results in increased abundance of Guanosine, in Intestines (PMID 39288879)
- [[Cadmium co-treated with [Polypropylenes results in increased abundance of Microplastics]] affects metabolic process] which results in increased abundance of jasmone, in Intestines (PMID 39288879)
- [[Cadmium co-treated with [Polypropylenes results in increased abundance of Microplastics]] affects metabolic process] which results in increased abundance of Mestranol, in Intestines (PMID 39288879)
- [[Cadmium co-treated with [Polypropylenes results in increased abundance of Microplastics]] affects metabolic process] which results in increased abundance of Neopterin, in Intestines (PMID 39288879)
- [[Cadmium co-treated with [Polypropylenes results in increased abundance of Microplastics]] affects metabolic process] which results in increased abundance of N-epsilon-acetyllysine, in Intestines (PMID 39288879)
- [[Cadmium co-treated with [Polypropylenes results in increased abundance of Microplastics]] affects metabolic process] which results in increased abundance of N-glycolylneuraminic acid, in Intestines (PMID 39288879)
- [[Cadmium co-treated with [Polypropylenes results in increased abundance of Microplastics]] affects metabolic process] which results in increased abundance of Niacinamide, in Intestines (PMID 39288879)
